Organism: Homo sapiens
Source: UniProt tissue, tissue

Members (2):
1. S100A8, S100A9

Category: Corpora amylacea inclusions